Organism: Homo sapiens
Source: NetPath pathway

Members (78):
AKT1, ATF2, CASP3, CASP7, CASP9, CDK2, CDKN1B, CEBPB, CREB1, EGR1, EIF2AK2, EP300, ERBB2, ERBB3, FOS, GAB2, GRB2, GSK3B, HRAS, IL6ST, IRS1, IRS2, JAK1, JAK2, JAK3, JUN, JUNB, JUND, KRAS, LIFR, MAP2K1, MAP2K2, MAP2K4, MAP3K14, MAPK1, MAPK14, MAPK3, MAPK7, MAPK8, MAPK9, MAPKAPK2, MEF2C, MMP2, MTOR, NFKB1, NFKBIA, OSM, OSMR, PARP1, PIAS3
PIK3R1, PRKCA, PRKCB, PRKCD, PRKCE, PRKCH, PRKCZ, PTK2B, PTPN11, PXN, RAF1, RB1, RELA, RICTOR, RPS6, SAFB, SHC1, SMAD3, SOCS3, SOS1, SRC, STAT1, STAT3, STAT5A, STAT5B, STAT6, TP53, TYK2

Category: Oncostatin-M (OSM)